coa6 (ZFIN:ZDB-GENE-070705-152)
GO-CAM causal activity model. Organism: Danio rerio.

Annotated activities:
- coa6 acts causally upstream of or within heart development [PMID 24549041]